Regulated operon: lytABC
Species: Bacillus subtilis 168
Database: DBTBS 4.1

Genes; Synonyms; Direction; Genome position; function, COG ID and conserved groups, where given
lytA; lppX; -; 3662789..3663097
lytB; cwbA; -; 3660648..3662765; COG2385D
lytC; cwlB; -; 3659119..3660609; COG2247M
Operon evidence: Northern blotting (4.1 kb transcript measured by Kuroda; 4.0 kb transcript measured by Serizawa)
Reference: Lazarevic V, et al. (1992), Kuroda A & Sekiguchi J (1993), Serizawa M, et al. (2005), Genbank M87645
Comments: Shorter transcripts were also detected.
Binding factor
Regulation; Location; Absolute position; Binding seq.(cis-element); Experimental evidence
LytR; Negative; ND; ND; ND
Lazarevic V, et al. (1992): DB Serizawa M, et al. (2005): RG
SigA; Promoter; -39:+7; 3663124..3663169; AGTTTCATTGTTTCTTAATTTTTCTTTAAAATATAAAATAGGTTGA
Lazarevic V, et al. (1992): PE
SigD; Promoter; -42:+7; 3663103..3663151; TTTTTCTTTAAAATATAAAATAGGTTGACGATAAAATATAATGAGGTGA
Lazarevic V, et al. (1992): PE DB Kuroda A & Sekiguchi J (1993): PE RG
YvrH; Negative; ND; ND; ND
Serizawa M, et al. (2005): NB DB AR RG
Terminator sequence; Absolute position; Position from stop codon; Free energy [kcal/mol]
Downstream of
CGAAAGAGACAAATCTAATCACAGATTTGTCTCTTTTTTATATGAAAT >>>>>>>>>>> <<<<<<<<<<<
lytC
